# L-2,4-diaminobutyrate:2-oxoglutarate 4-aminotransferase
KEGG reaction R06977

## Equation
L-Glutamate + L-Aspartate 4-semialdehyde <=> 2-Oxoglutarate + L-2,4-Diaminobutanoate

## Compounds
* L-Glutamate (C00025, C5H9NO4)
* 2-Oxoglutarate (C00026, C5H6O5)
* L-Aspartate 4-semialdehyde (C00441, C4H7NO3)
* L-2,4-Diaminobutanoate (C03283, C4H10N2O2)

## Substrate-product pairs
* L-Glutamate / 2-Oxoglutarate (RC00006)
* L-Aspartate 4-semialdehyde / L-2,4-Diaminobutanoate (RC00062)

## Pathways
* Glycine, serine and threonine metabolism (map00260)
* Biosynthesis of various siderophores (map00975)
* Metabolic pathways (map01100)
* Biosynthesis of secondary metabolites (map01110)
* Microbial metabolism in diverse environments (map01120)
* 2-Oxocarboxylic acid metabolism (map01210)
* Biosynthesis of amino acids (map01230)

## Modules
* Ectoine biosynthesis, aspartate => ectoine (M00033)
* Ectoine degradation, ectoine => aspartate (M00919)
* Schizokinen biosynthesis, glutamate => schizokinen (M01054)

## Enzymes
* diaminobutyrate---2-oxoglutarate transaminase (EC 2.6.1.76)

## Orthologs
* diaminobutyrate-2-oxoglutarate transaminase (ectB, dat, K00836)
* L-2,4-diaminobutyrate transaminase (doeD, K15785)

## Comment
* Ectoine biosynthesis reaction step1, EctB

## Cross-references
* RHEA: 11163
